L-methionine biosynthesis via de novo pathway in Burkholderia pseudomallei (strain 668)

Class: Amino-acid biosynthesis

Sub-pathway: L-methionine from L-homocysteine (MetE route)
Step 1 of 1: 5-methyltetrahydropteroyltriglutamate--homocysteine methyltransferase, gene metE (BURPS668_2923), UniProt A3NC70, EC 2.1.1.14
  5-methyltetrahydropteroyltri-L-glutamate + L-homocysteine = tetrahydropteroyltri-L-glutamate + L-methionine [RHEA:21196]
  Cofactors: Zn(2+)
  Evidence for the pathway: by sequence model

Sub-pathway: O-succinyl-L-homoserine from L-homoserine
Step 1 of 1: Homoserine O-succinyltransferase, gene metXS (BURPS668_0182), UniProt A3N4G4, EC 2.3.1.46
  L-homoserine + succinyl-CoA = O-succinyl-L-homoserine + CoA [RHEA:22008]
  Location: Cytoplasm
  Function: Transfers a succinyl group from succinyl-CoA to L-homoserine, forming succinyl-L-homoserine.
  Evidence for the pathway: by sequence model
